7,8-dihydroneopterin triphosphate biosynthesis in Salmonella gallinarum (strain 287/91 / NCTC 13346)

Class: Cofactor biosynthesis

Sub-pathway: 7,8-dihydroneopterin triphosphate from GTP
Step 1 of 1: GTP cyclohydrolase 1, gene folE (SG2230), UniProt B5RC32, EC 3.5.4.16
  GTP + H2O = 7,8-dihydroneopterin 3'-triphosphate + formate + H(+) [RHEA:17473]
  Evidence for the pathway: by sequence model
